GZF1: pathway-derived functional interactions
Reactome functional interaction network. Organism: Homo sapiens.

- GZF1 is acted on by [expression control] ATF3, CEBPB, MAFF, MAFK.